Organophosphorus Compounds
Tetronarce californica, Comparative Toxicogenomics Database, MeSH D009943

Organophosphorus Compounds analog results in decreased activity of protein:
- ACHE (PMID 20303930)
